A compound

## Properties
  Formula: C16H14N2O
  Exact mass: 250.1106
  Mol weight: 250.29

Name of this compound: Methaqualone
KEGG compound C07560

## Comment
  Same as: D00557

## Cross-references
  CAS: 72-44-6
  PubChem: 9763
  PDB-CCD: A1ADG[PDBj]
  NIKKAJI: J1.427C
